pid_m_201618_FASLG/FAS/FADD/FAF1/Caspase 10
Signalling relations curated in SPIKE. Organism: Homo sapiens.
Generated from PID pid_m_201618. Matched to PID pid_m_201612_FAS/FADD. Matched to PID pid_m_201614_FASLG/FAS/FADD/FAF1. Matched to PID pid_m_201616_FASLG/FAS/FADD/FAF1/Caspase 10. Matched to PID pid_m_201618_FASLG/FAS/FADD/FAF1/Caspase 10_inactive

- Complex with members: CASP10, FADD, FAF1, FAS
- Upstream: FCMR inhibits (-) pid_m_201618_FASLG/FAS/FADD/FAF1/Caspase 10, acting on CASP10. Generated from PID catalysis pid_i_200473_inhibitor_1 and reaction (pid_i_200473) [Micheau 2002, PMID 12215447] [Hitoshi 1998, PMID 9586636] [Hayakawa 2002, PMID 11865194]
- Upstream: pid_m_201617_CFLAR/RIP1 activates (+) pid_m_201618_FASLG/FAS/FADD/FAF1/Caspase 10, acting on CASP10. Generated from PID catalysis pid_i_200471_activator_1 and reaction (pid_i_200471)

fas signaling pathway (cd95)
- Upstream: PTPN13 inhibits (-) pid_m_201618_FASLG/FAS/FADD/FAF1/Caspase 10, acting on CASP10. Generated from PID catalysis pid_i_200467_inhibitor_1 and reaction (pid_i_200467) [Krammer ph 2000, PMID 11048730] [Wang 2002, PMID 11864613]
- Downstream: pid_m_201618_FASLG/FAS/FADD/FAF1/Caspase 10 activates (+) MAP2K4. Generated from PID catalysis pid_i_200470_activator_1 and reaction (pid_i_200470)

fas signaling pathway (cd95) imported from Biocarta
- Downstream: pid_m_201618_FASLG/FAS/FADD/FAF1/Caspase 10 activates (+) CASP7. Generated from PID catalysis pid_i_200469_activator_1 and reaction (pid_i_200469) [Enari 1996, PMID 8614469]
- Downstream: pid_m_201618_FASLG/FAS/FADD/FAF1/Caspase 10 activates (+) NFKB1. Generated from PID catalysis pid_i_200486_activator_1 and reaction (pid_i_200486) [Kreuz 2004, PMID 15289496] [Dohrman 2005, PMID 15843523]